MNXR179042: TRANS-RXNBWI-115572.ce.maizeexp.DATP_DATP

Reaction: PMF [side 1] + dATP [side 1] = PMF [side 2] + dATP [side 2]
Mass and charge balanced. Transport between compartments.

The same reaction in each source database:
- ModelSEED rxn29857 (TRANS-RXNBWI-115572.ce.maizeexp.DATP_DATP): H+ [outside] + dATP [outside] = H+ [inside] + dATP [inside]
